# ZNF71
Organism: Homo sapiens
Identifier: Q9NQZ8
Protein name: Endothelial zinc finger protein induced by tumor necrosis factor alpha

Regulation collected from pathway and interaction resources:
1. E2F4 (Transcription factor E2F4) regulates transcription of ZNF71 [HTRIdb; PMID 17531812]
2. Binding partners, no direction known: MAP3K20 [HINT, HuRI, IntAct; PMID 33961781, 32296183]; ZBTB24 [HINT, HuRI, IntAct; PMID 33961781, 32296183]

Intercellular roles and location: intracellular